Olfr765 (MGI:MGI:3030599)
Organism: Mus musculus
Type: Gene Ontology causal activity model

Annotated activities:
- Or6c8b acts causally upstream of or within sensory perception of smell [PMID 14611657]
- Or6c8b acts causally upstream of or within G protein-coupled receptor signaling pathway [PMID 14611657]
- Or6c8b has olfactory receptor activity [PMID 14611657]
Other statements:
- Or6c8b (located in membrane) [PMID 14611657]